Metabolic Engineering of Microbial Cell Factories for Biosynthesis of Flavonoids: A Review
Metabolic Engineering of Microbial Cell Factories for Biosynthesis of Flavonoids: A Review. Hanghang Lou, et al. Molecules. 2021 Aug;26(15):4522. PMC8348848, F2

Biosynthesis pathway network of flavonoids in plants. EPM: glycolytic pathway; PPP: pentose phosphate pathway; PEP: phosphoenolpyruvate; E4P: erythrose 4-phosphate; PAL: phenylalanine ammonia lyase; C4H: cinnamate 4-hydroxylase; TAL: tyrosine ammonia-lyase; 4CL: 4-coumarin-CoA ligase; ACC: acetyl-CoA carboxylase; CHS: chalcone synthase; CHI: chalcone isomerase; PPO: polyphenol oxidase; F3H: flavanone 3-hydroxylase; IFS: isoflavone synthase; FNS: flavone synthase; DFR: dihydroflavonol 4-reductase; FLS: flavonol synthase; LAR: leucoanthocyanidin reductase; ANS: anthocyanidin synthase.
